SNX18: pathway-derived functional interactions
Reactome functional interaction network. Organism: Homo sapiens.

SNX18 is acted on by [expression control] RAD21.